Thapsigargin
Caenorhabditis elegans, Comparative Toxicogenomics Database, MeSH D019284

Thapsigargin results in increased expression of mRNA:
- hsp-16.1 (PMID 23229554)
